7,8-Dihydro-7-hydroxy-8-S-glutathionyl-benzo[a]pyrene
KEGG compound C14856

[Properties]
  Formula: C30H29N3O7S
  Exact mass: 575.1726
  Mol weight: 575.6322

[Reactions]
  Benzo[a]pyrene-7,8-dihydrodiol + Glutathione <=> 7,8-Dihydro-7-hydroxy-8-S-glutathionyl-benzo[a]pyrene + H2O (R07084, EC 2.5.1.18)

[Pathways]
  Metabolism of xenobiotics by cytochrome P450 (map00980)
  Chemical carcinogenesis - DNA adducts (map05204)

[Cross-references]
  PubChem: 17395854
  ChEBI: 34479
  NIKKAJI: J2.789.589A
